L-tryptophan degradation via kynurenine pathway in Bacillus cereus (strain ATCC 10987 / NRS 248)

Class: Amino-acid degradation

Sub-pathway: L-kynurenine from L-tryptophan
Step 1 of 2: Tryptophan 2,3-dioxygenase, gene kynA (BCE_2785), UniProt Q736W5, EC 1.13.11.11
  L-tryptophan + O2 = N-formyl-L-kynurenine [RHEA:24536]
  Cofactors: heme
  Evidence for the pathway: by sequence model
Step 2 of 2: Kynurenine formamidase, gene kynB (BCE_2786), UniProt Q736W4, EC 3.5.1.9
  N-formyl-L-kynurenine + H2O = L-kynurenine + formate + H(+) [RHEA:13009]
  Cofactors: Zn(2+)
  Evidence for the pathway: by sequence model
